CDP-paratose biosynthesis

Source: MetaCyc pathway diagram

Processes:
1. CDP-4-dehydro-3,6-dideoxy-D-glucose + H+ + NADPH => NADP+ + CDP-α-D-paratose
   catalysed by: RfbS

Identifier: PWY-5832
